Pathway: L-threonine degradation via oxydo-reductase pathway
Organism: Burkholderia mallei (strain NCTC 10229)

Class: Amino-acid degradation

Sub-pathway: glycine from L-threonine
Step 1 of 2: L-threonine 3-dehydrogenase, gene tdh (BMA10229_1431), UniProt A2RZW5, EC 1.1.1.103
  L-threonine + NAD(+) = (2S)-2-amino-3-oxobutanoate + NADH + H(+) [RHEA:13161]
  Cofactors: Zn(2+)
  Location: Cytoplasm
  Evidence for the pathway: by sequence model
